umifenovir
Homo sapiens, Comparative Toxicogenomics Database, MeSH C086979

Effects on cell and tissue processes:
- [umifenovir co-treated with lopinavir-ritonavir drug combination] results in decreased viral life cycle, in Nasopharynx (PMID 32171872)
